MNXR123846: aliphatic glucosinolate S-oxygenase

Reaction: glucoberteroin(1-) + 2 H(+) + O2 + NADPH = glucoalyssin + NADP(+) + H2O
Mass and charge balanced.
EC numbers: 1.14.13.237 (aliphatic glucosinolate S-oxygenase)

The same reaction in each source database:
- MetaCyc RXNQT-4335: glucoberteroin + dioxygen + NADPH + H+ => glucoalyssin + H2O + NADP+
- ModelSEED rxn46901: NADPH + O2 + H+ + Glucoberteroin = H2O + NADP + Glucoalyssin
